Enzyme class EC 7.3.-.-: Translocases > Catalysing the translocation of inorganic anions and their chelates

Members:

- EC 7.3.2.-: Linked to the hydrolysis of a nucleoside triphosphate
